Ndufa4 (MGI:MGI:107686)
Organism: Mus musculus
Type: Gene Ontology causal activity model

Annotated activities:
- Coxfa4 has protein-containing complex binding [PMID 23209302]
Other statements:
- Coxfa4 (located in mitochondrial inner membrane) [PMID 12865426]
- Coxfa4 (located in mitochondrion (part of brain)) [PMID 14651853]
- Coxfa4 (located in mitochondrion (part of heart)) [PMID 14651853]
- Coxfa4 (located in mitochondrion (part of liver)) [PMID 14651853]
- Coxfa4 (located in mitochondrion (part of metanephros)) [PMID 14651853]
- Coxfa4 (located in mitochondrion) [PMID 18614015]